Text mining of the figure suggests these Homo sapiens genes: PRDX4, PRDX5, PRDX3, PRDX6, PRDX1, PRDX2, TXNRD1, TXN

Caption: Thioredoxin (TXN) is a main constituent in an antioxidant pathway that neutralizes Hydrogen Peroxide (H2O2) and superoxide (O2−), to prevent oxidative damage. TXN exists in active (reduced) and inactive (oxidized) states. Thioredoxin Reductase 1 (TXNRD1) is responsible for reducing 2HC-TXN (TXN with attached double hydrocarbon) into its active form. Therefore, in the presence of more ROS, an increased expression of TXNRD1 occurs to protect the cells from oxidative damage.
Paper: miR526b and miR655 Induce Oxidative Stress in Breast Cancer. Bonita Shin, et al. Int J Mol Sci. 2019 Aug;20(16):4039. PMC6720387, F1
Pathway figure: Thioredoxin (TXN) is a main constituent in an antioxidant pathway that neutralizes Hydrogen Peroxide (H2O2) and superoxide (O2−), to prevent oxidative damage
